Caption: Model for the utilization of host FAs for phosphatidylglycerol (PG) synthesis by S. aureus. (A) FA kinase is the only pathway for the activation of extracellular FAs in S. aureus. Host FAs bind to one of the two FA binding proteins. FakB1 specifically binds saturated FA (16:0), and FakB2 selectively binds monounsaturated FA (18:1). The FakB(FA) complexes are phosphorylated by FakA, converting host FAs to the key intermediate, acyl-PO4. The resulting acyl-PO4 has two fates: PlsX and PlsY. PlsX converts acyl-PO4 to acyl-ACP that is elongated by FASII before being converted again to acyl-PO4 by PlsX. FASII produces 15:0 ACP that is preferentially used by PlsC to acylate the 2 position. (B) Structure of PG. The major membrane phospholipid of S. aureus consists of a glycerol phosphate backbone (blue) that is first acylated in the 1 position by acyl-PO4-dependent PlsY (green) followed by acylation of the 2 position by 15:0-ACP-selective PlsC (red). The glycerol headgroup (gold) is added by a series of three enzymes. There are four stereocenters (*) in the example show the abundant 17:0/15:0 PG molecular species (32:0 PG; m/z 721) of S. aureus.
Paper: Host Fatty Acid Utilization by Staphylococcus aureus at the Infection Site. Matthew W. Frank, et al. mBio. 2020 May-Jun;11(3):e00920-20. PMC7240157, F1
Pathway figure: The utilization of host FAs for phosphatidylglycerol (PG) synthesis by S
